Regulatory protein SWI4 (SWI4, UniProt P25302)

Organism: Saccharomyces cerevisiae S288C

Regulation
Protein MLP1 activates (+) Regulatory protein SWI4
Mitogen-activated protein kinase SLT2/MPK1 activates (+) Regulatory protein SWI4

Function
DNA binding component of the SBF complex (Swi4p-Swi6p); a transcriptional activator that in concert with MBF (Mbp1-Swi6p) regulates late G1-specific transcription of targets including cyclins and genes required for DNA synthesis and repair; Slt2p-independent regulator of cold growth; acetylation at two sites, K1016 and K1066, regulates interaction with Swi6p. - SGD